Reaction: CTP (MNXM1103718) + 2 H(+) (MNXM1) + 3-deoxy-D-manno-octulosonate (MNXM734869) = diphosphate (MNXM11) + CMP-3-deoxy-alpha-D-manno-octulosonic acid (MNXM1364524)
Mass and charge balanced.
Compounds:
- CTP (MNXM1103718; chebi:37563), C9H12N3O14P3, charge -4, SMILES NC1=NC(=O)N([C@@H]2O[C@H](COP(=O)([O-])OP(=O)([O-])OP(=O)([O-])[O-])[C@@H](O)[C@H]2O)C=C1
- H(+) (MNXM1; mnx:PROTON), H, charge 1, SMILES [H+]
- 3-deoxy-D-manno-octulosonate (MNXM734869; chebi:16064), C8H13O8, charge -1, SMILES O=C([O-])C(=O)C[C@@H](O)[C@@H](O)[C@H](O)[C@H](O)CO
- diphosphate (MNXM11; chebi:33019), HO7P2, charge -3, SMILES [H]OP(=O)([O-])OP(=O)([O-])[O-]
- CMP-3-deoxy-alpha-D-manno-octulosonic acid (MNXM1364524; chebi:18014), C17H26N3O15P, charge 0, SMILES NC1=NC(=O)N([C@@H]2O[C@H](COP(=O)(O)O[C@]3(C(=O)O)C[C@@H](O)[C@@H](O)[C@@H]([C@H](O)CO)O3)[C@@H](O)[C@H]2O)C=C1

The same reaction in each source database:
- SABIO-RK: CTP + 3-Deoxy-D-manno-octulosonate = Diphosphate + CMP-3-deoxy-D-manno-octulosonate

Names: 3-deoxy-manno-octulosonate cytidylyltransferase
EC numbers: 2.7.7.38 (3-deoxy-manno-octulosonate cytidylyltransferase)
Source identifiers: SABIO-RK 3158
MetaNetX MNXR197877
